Regulated entity: PLAGL1
Type: protein
Organism: Homo sapiens
Identifier: Q9UM63
Protein name: Zinc finger protein PLAGL1

Curated causal relations that act on it:
- Ub:E2 (complex: E2 conjugating enzyme, Ubiquitin) up-regulates the activity of PLAGL1 by ubiquitination.
  Evidence (PMID 34199813; Homo sapiens): The ubiquitination process is mediated sequentially by three classes of enzymes consisting of a Ub-activating enzyme E1, a Ub-conjugating enzyme E2, and a Ub ligase E3. Ub is first activated by E1 in an adenosine 5′-triphosphate (ATP)-dependent manner t